One subsystem of Bordbar2010_Macrophage_Metabolism (BioModels MODEL1011090001), a genome-scale metabolic model of Homo sapiens: 1157 reactions (part 4 of 7).

reaction | equation | compartment | EC | gene rule | PMID
Deoxyadenosine transport via diffusion | dad-2 [extracellular] <-> dad-2 [cytoplasm] | several | - | - | -
Diacylglycerol ER export | Diacylglycerol (homo sapiens) [endoplasmic_reticulum] -> Diacylglycerol (homo sapiens) [cytoplasm] | several | - | - | -
Diacylglycerol Transport | Diacylglycerol (homo sapiens) [extracellular] <-> Diacylglycerol (homo sapiens) [cytoplasm] | several | - | - | -
DATP diffusion in nucleus | DATP C10H12N5O12P3 [cytoplasm] <-> DATP C10H12N5O12P3 [nucleus] | several | - | - | -
Fatty acid intracellular transport | Docosa-4,7,10,13,16-pentaenoyl coenzyme A [cytoplasm] <-> Docosa-4,7,10,13,16-pentaenoyl coenzyme A [peroxisome] | several | - | - | -
Transport into the mitochondria (carnitine) | Docosa-4,7,10,13,16-pentaenoyl carnitine [cytoplasm] -> Docosa-4,7,10,13,16-pentaenoyl carnitine [mitochondrion] | several | - | - | -
Fatty acid transport via diffusion | Docosa-4,7,10,13,16-pentaenoic acid (n-6) [extracellular] <-> Docosa-4,7,10,13,16-pentaenoic acid (n-6) [cytoplasm] | several | - | - | -
DCTP diffusion in nucleus | DCTP C9H12N3O13P3 [cytoplasm] <-> DCTP C9H12N3O13P3 [nucleus] | several | - | - | -
Deoxycytidine transport via diffusion | Deoxycytidine [extracellular] <-> Deoxycytidine [cytoplasm] | several | - | - | -
DEBRISOQUINEt | Debrisoquine c [extracellular] <-> Debrisoquine c [cytoplasm] | several | - | - | -
Bile acid intracellular transport | Chenodeoxyglycocholate [extracellular] <-> Chenodeoxyglycocholate [cytoplasm] | several | - | - | -
Deoyguanosine transport via diffusion | Deoxyguanosine [extracellular] <-> Deoxyguanosine [cytoplasm] | several | - | - | -
Deoyguanosine transport in mitochondria | Deoxyguanosine [cytoplasm] <-> Deoxyguanosine [mitochondrion] | several | - | - | -
DGTP diffusion in nucleus | DGTP C10H12N5O13P3 [cytoplasm] <-> DGTP C10H12N5O13P3 [nucleus] | several | - | - | -
Dehydroascorbate transport (uniport) | Dehydroascorbate [extracellular] <-> Dehydroascorbate [cytoplasm] | several | - | - | -
Lipid, flip-flop intracellular transport | 3alpha,7alpha-Dihydroxy-5beta-cholestanate [mitochondrion] <-> 3alpha,7alpha-Dihydroxy-5beta-cholestanate [peroxisome] | several | - | - | -
Dehydroepiandrosterone transport | Dehydroepiandrosterone [endoplasmic_reticulum] <-> Dehydroepiandrosterone [cytoplasm] | several | - | - | -
Dihydrofolate reversible lysosomal transport | 7,8-Dihydrofolate [cytoplasm] <-> 7,8-Dihydrofolate [lysosome] | several | - | - | -
Dihydrofolate reversible mitochondrial transport | 7,8-Dihydrofolate [cytoplasm] <-> 7,8-Dihydrofolate [mitochondrion] | several | - | - | -
Dihydoorotic acid dehydrogenase (quinone10) | (S)-Dihydroorotate [cytoplasm] + Ubiquinone-10 [mitochondrion] -> Orotate C5H3N2O4 [cytoplasm] + Ubiquinol-10 [mitochondrion] | several | - | - | -
DIDP nuclear transport | DIDP; 2'-deoxyinosine-5'-diphosphate(3-) [cytoplasm] <-> DIDP; 2'-deoxyinosine-5'-diphosphate(3-) [nucleus] | several | - | - | -
Transport of Digalactosylceramidesulfate | Digalactosylceramidesulfate [cytoplasm] <-> Digalactosylceramidesulfate [extracellular] | several | - | - | -
Digalside hs intracellular transport | Digalactosylceramide [cytoplasm] <-> Digalactosylceramide [lysosome] | several | - | - | -
Deoxyinosine transport via diffusion | Deoxyinosine [extracellular] <-> Deoxyinosine [cytoplasm] | several | - | - | -
DITP nuclear transport | DITP(4-) [cytoplasm] <-> DITP(4-) [nucleus] | several | - | - | -
Transport into the mitochondria (carnitine) | Dihomo-gamma-linolenyl carnitine [cytoplasm] -> Dihomo-gamma-linolenyl carnitine [mitochondrion] | several | - | - | -
Fatty acid transport via diffusion | Dihomo-gamma-linolenic acid (n-6) [extracellular] <-> Dihomo-gamma-linolenic acid (n-6) [cytoplasm] | several | - | - | -
2,6 dimethylheptanoyl crn transport | 2,6 dimethylheptanoyl carnitine [cytoplasm] <-> 2,6 dimethylheptanoyl carnitine [mitochondrion] | several | - | - | -
2,6 dimethylheptanoyl carnitine transport | 2,6 dimethylheptanoyl carnitine [cytoplasm] <-> 2,6 dimethylheptanoyl carnitine [extracellular] | several | - | - | -
DNAD transport, nuclear trhough pore | Deamino-NAD+ [cytoplasm] <-> Deamino-NAD+ [nucleus] | several | - | - | -
DATP transport via ADP antiport | DATP C10H12N5O12P3 [cytoplasm] + ADP C10H12N5O10P2 [mitochondrion] -> ADP C10H12N5O10P2 [cytoplasm] + DATP C10H12N5O12P3 [mitochondrion] | several | - | - | -
DATP transport via ATP antiport | DATP C10H12N5O12P3 [cytoplasm] + ATP C10H12N5O13P3 [mitochondrion] -> ATP C10H12N5O13P3 [cytoplasm] + DATP C10H12N5O12P3 [mitochondrion] | several | - | - | -
DUTP transport via ADP antiport | DUTP C9H11N2O14P3 [cytoplasm] + ADP C10H12N5O10P2 [mitochondrion] -> ADP C10H12N5O10P2 [cytoplasm] + DUTP C9H11N2O14P3 [mitochondrion] | several | - | - | -
DUTP transport via ATP antiport | DUTP C9H11N2O14P3 [cytoplasm] + ATP C10H12N5O13P3 [mitochondrion] -> ATP C10H12N5O13P3 [cytoplasm] + DUTP C9H11N2O14P3 [mitochondrion] | several | - | - | -
DTTP transport via ATP antiport | DTTP C10H13N2O14P3 [cytoplasm] + ATP C10H12N5O13P3 [mitochondrion] -> ATP C10H12N5O13P3 [cytoplasm] + DTTP C10H13N2O14P3 [mitochondrion] | several | - | - | -
DTTP transport via ADP antiport | DTTP C10H13N2O14P3 [cytoplasm] + ADP C10H12N5O10P2 [mitochondrion] -> ADP C10H12N5O10P2 [cytoplasm] + DTTP C10H13N2O14P3 [mitochondrion] | several | - | - | -
DCTP transport via ADP antiport | DCTP C9H12N3O13P3 [cytoplasm] + ADP C10H12N5O10P2 [mitochondrion] -> ADP C10H12N5O10P2 [cytoplasm] + DCTP C9H12N3O13P3 [mitochondrion] | several | - | - | -
DCTP transport via ATP antiport | DCTP C9H12N3O13P3 [cytoplasm] + ATP C10H12N5O13P3 [mitochondrion] -> ATP C10H12N5O13P3 [cytoplasm] + DCTP C9H12N3O13P3 [mitochondrion] | several | - | - | -
DGTP transport via ATP antiport | DGTP C10H12N5O13P3 [cytoplasm] + ATP C10H12N5O13P3 [mitochondrion] -> ATP C10H12N5O13P3 [cytoplasm] + DGTP C10H12N5O13P3 [mitochondrion] | several | - | - | -
DGTP transport via ADP antiport | DGTP C10H12N5O13P3 [cytoplasm] + ADP C10H12N5O10P2 [mitochondrion] -> ADP C10H12N5O10P2 [cytoplasm] + DGTP C10H12N5O13P3 [mitochondrion] | several | - | - | -
Dolichyl beta-D-glucosyl phosphate flippase (liver) | 0.1 Dolichyl beta-D-glucosyl phosphate, human liver homolog [cytoplasm] -> 0.1 Dolichyl beta-D-glucosyl phosphate, human liver homolog [endoplasmic_reticulum] | several | - | - | -
Dolichyl beta-D-glucosyl phosphate flippase (uterus) | 0.1 Dolichyl beta-D-glucosyl phosphate, human uterine homolog [cytoplasm] -> 0.1 Dolichyl beta-D-glucosyl phosphate, human uterine homolog [endoplasmic_reticulum] | several | - | - | -
Dolichol diffusion, human (liver) | 0.1 Dolichol, human liver homolog [endoplasmic_reticulum] <-> 0.1 Dolichol, human liver homolog [cytoplasm] | several | - | - | -
Dolichol diffusion, human (uterus) | 0.1 Dolichol, human uterine homolog [endoplasmic_reticulum] <-> 0.1 Dolichol, human uterine homolog [cytoplasm] | several | - | - | -
Dolichol-phosphate mannose flippase (liver) | 0.1 Dolichyl phosphate D-mannose, human liver homolog [cytoplasm] -> 0.1 Dolichyl phosphate D-mannose, human liver homolog [endoplasmic_reticulum] | several | - | - | -
Dolichol-phosphate mannose flippase (uterus) | 0.1 Dolichyl phosphate D-mannose, human uterine homolog [cytoplasm] -> 0.1 Dolichyl phosphate D-mannose, human uterine homolog [endoplasmic_reticulum] | several | - | - | -
Dolichol phosphate flippase (liver) | 0.1 Dolichol phosphate, human liver homolog [endoplasmic_reticulum] -> 0.1 Dolichol phosphate, human liver homolog [cytoplasm] | several | - | - | -
Dolichol phosphate flippase (uterus) | 0.1 Dolichol phosphate, human uterine homolog [endoplasmic_reticulum] -> 0.1 Dolichol phosphate, human uterine homolog [cytoplasm] | several | - | - | -
Dopamine 3-0-sulfate transport (diffusion) | Dopamine 3-O-sulfate [cytoplasm] -> Dopamine 3-O-sulfate [extracellular] | several | - | - | -
Dephospho-CoA transport from lysosome via diffusion | Dephospho-CoA [lysosome] <-> Dephospho-CoA [cytoplasm] | several | - | - | -
Deoxyribose transport via diffusion | Deoxyribose C5H10O4 [extracellular] <-> Deoxyribose C5H10O4 [cytoplasm] | several | - | - | -
DTTP diffusion in nucleus | DTTP C10H13N2O14P3 [cytoplasm] <-> DTTP C10H13N2O14P3 [nucleus] | several | - | - | -
DUMP nuclear transport | DUMP C9H11N2O8P [cytoplasm] <-> DUMP C9H11N2O8P [nucleus] | several | - | - | -
Deoxyuridine transport via diffusion | Deoxyuridine [extracellular] <-> Deoxyuridine [cytoplasm] | several | - | - | -
Deoxyuridine  transport in nucleus | Deoxyuridine [cytoplasm] <-> Deoxyuridine [nucleus] | several | - | - | -
Xenobiotic transport | 8,9 epxoy aflatoxin B1 [extracellular] <-> 8,9 epxoy aflatoxin B1 [cytoplasm] | several | - | - | -
Xenobiotic transport | Hydroxylated ebastine [extracellular] <-> Hydroxylated ebastine [cytoplasm] | several | - | - | -
Xenobiotic transport | Ebastine c [extracellular] <-> Ebastine c [cytoplasm] | several | - | - | -
Transport into the mitochondria (carnitine) | Eicosatetranoyl carnitine [cytoplasm] -> Eicosatetranoyl carnitine [mitochondrion] | several | - | - | -
Fatty acid transport via diffusion | Eicosatetranoic acid [extracellular] <-> Eicosatetranoic acid [cytoplasm] | several | - | - | -
Transport into the mitochondria (carnitine) | Elaidic carnitine [cytoplasm] -> Elaidic carnitine [mitochondrion] | several | - | - | -
Fatty acid transport via diffusion | Elaidic acid [extracellular] <-> Elaidic acid [cytoplasm] | several | - | - | -
Transport of Estradiol | Estradiol c [extracellular] <-> Estradiol c [cytoplasm] | several | - | - | -
Estradiol intracellular transport | Estradiol c [endoplasmic_reticulum] <-> Estradiol c [cytoplasm] | several | - | - | -
Glucuronidated compound transport | ATP C10H12N5O13P3 [cytoplasm] + 16-Glucuronide-estriol [cytoplasm] + H2O [cytoplasm] -> ADP C10H12N5O10P2 [cytoplasm] + H+ [cytoplasm] + Phosphate [cytoplasm] + 16-Glucuronide-estriol [extracellular] | several | - | - | -
Glucuronidated compound transport | 16-Glucuronide-estriol [cytoplasm] <-> 16-Glucuronide-estriol [endoplasmic_reticulum] | several | - | - | -
ABC transporter | ATP C10H12N5O13P3 [cytoplasm] + Estrone 3-glucosiduronic acid [cytoplasm] + H2O [cytoplasm] -> ADP C10H12N5O10P2 [cytoplasm] + H+ [cytoplasm] + Phosphate [cytoplasm] + Estrone 3-glucosiduronic acid [extracellular] | several | - | - | -
Glucuronidated compound transport | Estrone 3-glucosiduronic acid [cytoplasm] <-> Estrone 3-glucosiduronic acid [endoplasmic_reticulum] | several | - | - | -
Estrone-3-sulfate transport via sodium cotransport | Estrone 3-sulfate [extracellular] + 2 Sodium [extracellular] -> Estrone 3-sulfate [cytoplasm] + 2 Sodium [cytoplasm] | several | - | - | -
Estrone intracellular transport | Estrone cytosol [endoplasmic_reticulum] <-> Estrone cytosol [cytoplasm] | several | - | - | -
Ethanol reversible transport | Ethanol [extracellular] <-> Ethanol [cytoplasm] | several | - | - | -
Ethanol transport via diffusion, glyoxysome | Ethanol [cytoplasm] <-> Ethanol [peroxisome] | several | - | - | -
F1alpha transport (from golgi to lysosome) | F1alpha [Golgi] <-> F1alpha [lysosome] | several | - | - | -
FADH2 transporter, endoplasmic reticulum | FADH2 [cytoplasm] -> FADH2 [endoplasmic_reticulum] | several | - | - | -
FADH2 transport, glyoxysome | FADH2 [cytoplasm] <-> FADH2 [peroxisome] | several | - | - | -
FAD transporter, endoplasmic reticulum | FAD [endoplasmic_reticulum] -> FAD [cytoplasm] | several | - | - | -
FAD transport by free diffusion, glyoxysome | FAD [cytoplasm] <-> FAD [peroxisome] | several | - | - | -
Formaldehyde transport via diffusion (lysosomall) | Formaldehyde [lysosome] <-> Formaldehyde [cytoplasm] | several | - | - | -
Formaldehyde transport via diffusion (mitochondrial) | Formaldehyde [mitochondrion] <-> Formaldehyde [cytoplasm] | several | - | - | -
Iron  II  transport | Fe2+ [extracellular] -> Fe2+ [cytoplasm] | several | - | - | -
Iron (II) transport | Fe2+ [cytoplasm] + H+ [cytoplasm] -> Fe2+ [mitochondrion] + H+ [mitochondrion] | several | - | - | -
FORt2m | Formate [mitochondrion] <-> Formate [cytoplasm] | several | - | - | -
FOR transporter, endoplasmic reticulum | Formate [cytoplasm] <-> Formate [endoplasmic_reticulum] | several | - | - | -
Formate transport, nuclear | Formate [cytoplasm] <-> Formate [nucleus] | several | - | - | -
Lipid, flip-flop intracellular transport | Farnesyl diphosphate [peroxisome] <-> Farnesyl diphosphate [cytoplasm] | several | - | - | -
Lipid, flip-flop intracellular transport | Farnesyl diphosphate [peroxisome] <-> Farnesyl diphosphate [endoplasmic_reticulum] | several | - | - | -
D-fructose transport in via uniport | D-Fructose [extracellular] <-> D-Fructose [cytoplasm] | several | - | - | -
D-fructose transport  via sodium cotransport | D-Fructose [extracellular] + Sodium [extracellular] <-> D-Fructose [cytoplasm] + Sodium [cytoplasm] | several | - | - | -
Blood group intracellular transport | III3Fuc-nLc6Cer [extracellular] <-> III3Fuc-nLc6Cer [cytoplasm] | several | - | - | -
Blood group intracellular transport | III3Fuc-nLc6Cer [Golgi] <-> III3Fuc-nLc6Cer [cytoplasm] | several | - | - | -
Blood group intracellular transport | Lea glycolipid [extracellular] <-> Lea glycolipid [cytoplasm] | several | - | - | -
Blood group intracellular transport | Lea glycolipid [Golgi] <-> Lea glycolipid [cytoplasm] | several | - | - | -
Blood group intracellular transport | (Gal)2 (GalNAc)1 (Glc)1 (GlcNAc)1 (LFuc)2 (Cer)1 [extracellular] <-> (Gal)2 (GalNAc)1 (Glc)1 (GlcNAc)1 (LFuc)2 (Cer)1 [cytoplasm] | several | - | - | -
Blood group intracellular transport | (Gal)2 (GalNAc)1 (Glc)1 (GlcNAc)1 (LFuc)2 (Cer)1 [Golgi] <-> (Gal)2 (GalNAc)1 (Glc)1 (GlcNAc)1 (LFuc)2 (Cer)1 [cytoplasm] | several | - | - | -
Blood group intracellular transport | IV3-a-NeuAc,III3-a-Fuc-nLc4Cer [extracellular] <-> IV3-a-NeuAc,III3-a-Fuc-nLc4Cer [cytoplasm] | several | - | - | -
Blood group intracellular transport | IV3-a-NeuAc,III3-a-Fuc-nLc4Cer [Golgi] <-> IV3-a-NeuAc,III3-a-Fuc-nLc4Cer [cytoplasm] | several | - | - | -
Blood group intracellular transport | IV3-a-Neu5Ac,III4-a-Fuc-Lc4Cer [extracellular] <-> IV3-a-Neu5Ac,III4-a-Fuc-Lc4Cer [cytoplasm] | several | - | - | -
Blood group intracellular transport | IV3-a-Neu5Ac,III4-a-Fuc-Lc4Cer [Golgi] <-> IV3-a-Neu5Ac,III4-a-Fuc-Lc4Cer [cytoplasm] | several | - | - | -
Blood group intracellular transport | Ley glycolipid [extracellular] <-> Ley glycolipid [cytoplasm] | several | - | - | -
Blood group intracellular transport | Ley glycolipid [Golgi] <-> Ley glycolipid [cytoplasm] | several | - | - | -
Blood group intracellular transport | V3Fuc,III3Fuc-nLc6Cer [extracellular] <-> V3Fuc,III3Fuc-nLc6Cer [cytoplasm] | several | - | - | -
Blood group intracellular transport | V3Fuc,III3Fuc-nLc6Cer [Golgi] <-> V3Fuc,III3Fuc-nLc6Cer [cytoplasm] | several | - | - | -
Blood group intracellular transport | (Gal)4 (Glc)1 (GlcNAc)3 (LFuc)3 (Cer)1 [extracellular] <-> (Gal)4 (Glc)1 (GlcNAc)3 (LFuc)3 (Cer)1 [cytoplasm] | several | - | - | -
Blood group intracellular transport | (Gal)4 (Glc)1 (GlcNAc)3 (LFuc)3 (Cer)1 [Golgi] <-> (Gal)4 (Glc)1 (GlcNAc)3 (LFuc)3 (Cer)1 [cytoplasm] | several | - | - | -
Blood group intracellular transport | (Gal)3 (Glc)1 (GlcNAc)2 (LFuc)3 (Cer)1 [extracellular] <-> (Gal)3 (Glc)1 (GlcNAc)2 (LFuc)3 (Cer)1 [cytoplasm] | several | - | - | -
Blood group intracellular transport | (Gal)3 (Glc)1 (GlcNAc)2 (LFuc)3 (Cer)1 [Golgi] <-> (Gal)3 (Glc)1 (GlcNAc)2 (LFuc)3 (Cer)1 [cytoplasm] | several | - | - | -
Blood group intracellular transport | Leb glycolipid [extracellular] <-> Leb glycolipid [cytoplasm] | several | - | - | -
Blood group intracellular transport | Leb glycolipid [Golgi] <-> Leb glycolipid [cytoplasm] | several | - | - | -
Blood group intracellular transport | Lacto-N-fucopentaosyl III ceramide [extracellular] <-> Lacto-N-fucopentaosyl III ceramide [cytoplasm] | several | - | - | -
Blood group intracellular transport | Lacto-N-fucopentaosyl III ceramide [Golgi] <-> Lacto-N-fucopentaosyl III ceramide [cytoplasm] | several | - | - | -
Blood group intracellular transport | (Gal)3 (Glc)1 (GlcNAc)1 (LFuc)2 (Cer)1 [extracellular] <-> (Gal)3 (Glc)1 (GlcNAc)1 (LFuc)2 (Cer)1 [cytoplasm] | several | - | - | -
Blood group intracellular transport | (Gal)3 (Glc)1 (GlcNAc)1 (LFuc)2 (Cer)1 [Golgi] <-> (Gal)3 (Glc)1 (GlcNAc)1 (LFuc)2 (Cer)1 [cytoplasm] | several | - | - | -
Transport of Fucosyl Galactosylgloboside | Fucosyl galactosylgloboside (homo sapiens) [cytoplasm] <-> Fucosyl galactosylgloboside (homo sapiens) [extracellular] | several | - | - | -
Fucgalgbside hs intracellular transport | Fucosyl galactosylgloboside (homo sapiens) [cytoplasm] <-> Fucosyl galactosylgloboside (homo sapiens) [Golgi] | several | - | - | -
L-fucose efflux from lysosome | fuc-L [lysosome] -> fuc-L [cytoplasm] | several | - | - | -
G1m6masnB1 endoplasmic reticulum to Golgi transport | Glucosyl-(alpha-D-mannosyl)6-beta-D-mannosyl-diacetylchitobiosyl-L-asparagine (protein) [endoplasmic_reticulum] -> Glucosyl-(alpha-D-mannosyl)6-beta-D-mannosyl-diacetylchitobiosyl-L-asparagine (protein) [Golgi] | several | - | - | -
G1m7masnC endoplasmic reticulum to Golgi transport | Glucosyl-(alpha-D-mannosyl)7-beta-D-mannosyl-diacetylchitobiosyl-L-asparagine, isoform B (protein) [endoplasmic_reticulum] -> Glucosyl-(alpha-D-mannosyl)7-beta-D-mannosyl-diacetylchitobiosyl-L-asparagine, isoform B (protein) [Golgi] | several | - | - | -
G1m7masnC endoplasmic reticulum to Golgi transport | Glucosyl-(alpha-D-mannosyl)7-beta-D-mannosyl-diacetylchitobiosyl-L-asparagine, isoform C (protein) [endoplasmic_reticulum] -> Glucosyl-(alpha-D-mannosyl)7-beta-D-mannosyl-diacetylchitobiosyl-L-asparagine, isoform C (protein) [Golgi] | several | - | - | -
G1m8masn transport from endoplasmic reticulum to Golgi apparatus | (alpha-D-Glucosyl)-(alpha-D-mannosyl)8-beta-D-mannosyl-diacetylchitobiosyl-L-asparagine (protein) [endoplasmic_reticulum] -> (alpha-D-Glucosyl)-(alpha-D-mannosyl)8-beta-D-mannosyl-diacetylchitobiosyl-L-asparagine (protein) [Golgi] | several | - | - | -
G2m8masn transport from endoplasmic reticulum to Golgi apparatus | (alpha-D-Glucosyl)2-(alpha-D-mannosyl)8-beta-D-mannosyl-diacetylchitobiosyl-L-asparagine (protein) [endoplasmic_reticulum] -> (alpha-D-Glucosyl)2-(alpha-D-mannosyl)8-beta-D-mannosyl-diacetylchitobiosyl-L-asparagine (protein) [Golgi] | several | - | - | -
G3m8masn transport from endoplasmic reticulum to Golgi apparatus | (alpha-D-Glucosyl)3-(alpha-D-mannosyl)8-beta-D-mannosyl-diacetylchitobiosyl-L-asparagine (protein) [endoplasmic_reticulum] -> (alpha-D-Glucosyl)3-(alpha-D-mannosyl)8-beta-D-mannosyl-diacetylchitobiosyl-L-asparagine (protein) [Golgi] | several | - | - | -
Glycerol-3-phosphate dehydrogenase (FAD), mitochondrial | Glycerol 3-phosphate [cytoplasm] + FAD [mitochondrion] -> Dihydroxyacetone phosphate [cytoplasm] + FADH2 [mitochondrion] | several | 1.1.99.5 | - | -
Glucose 6 phosphate endoplasmic reticular transport via diffusion | D-Glucose 6-phosphate [cytoplasm] <-> D-Glucose 6-phosphate [endoplasmic_reticulum] | several | - | - | -
Glucosaminyl-acylphosphatidylinositol ER flippase | Glucosaminyl-acylphosphatidylinositol [cytoplasm] -> Glucosaminyl-acylphosphatidylinositol [endoplasmic_reticulum] | several | - | - | -
Transport of Gal-GlcNac-Gal Globoside | Gal-GlcNAc-Gal globoside (homo sapiens) [cytoplasm] <-> Gal-GlcNAc-Gal globoside (homo sapiens) [extracellular] | several | - | - | -
Blood group intracellular transport | (Gal)3 (Glc)1 (GlcNAc)1 (LFuc)1 (Cer)1 [extracellular] <-> (Gal)3 (Glc)1 (GlcNAc)1 (LFuc)1 (Cer)1 [cytoplasm] | several | - | - | -
Blood group intracellular transport | (Gal)3 (Glc)1 (GlcNAc)1 (LFuc)1 (Cer)1 [Golgi] <-> (Gal)3 (Glc)1 (GlcNAc)1 (LFuc)1 (Cer)1 [cytoplasm] | several | - | - | -
Blood group intracellular transport | (Gal)4 (Glc)1 (GlcNAc)2 (LFuc)1 (Cer)1 [extracellular] <-> (Gal)4 (Glc)1 (GlcNAc)2 (LFuc)1 (Cer)1 [cytoplasm] | several | - | - | -
Blood group intracellular transport | (Gal)4 (Glc)1 (GlcNAc)2 (LFuc)1 (Cer)1 [Golgi] <-> (Gal)4 (Glc)1 (GlcNAc)2 (LFuc)1 (Cer)1 [cytoplasm] | several | - | - | -
Blood group intracellular transport | (Gal)6 (Glc)1 (GlcNAc)3 (LFuc)2 (Cer)1 [extracellular] <-> (Gal)6 (Glc)1 (GlcNAc)3 (LFuc)2 (Cer)1 [cytoplasm] | several | - | - | -
Blood group intracellular transport | (Gal)6 (Glc)1 (GlcNAc)3 (LFuc)2 (Cer)1 [Golgi] <-> (Gal)6 (Glc)1 (GlcNAc)3 (LFuc)2 (Cer)1 [cytoplasm] | several | - | - | -
Transport of Gal-Gal-Gal-Gal-Gal-Glc-Cer | Gal-Gal-Gal-Gal-Gal-Glc-Cer (homo sapiens) [cytoplasm] <-> Gal-Gal-Gal-Gal-Gal-Glc-Cer (homo sapiens) [extracellular] | several | - | - | -
Galgluside hs intracellular transport | Galactosyl glucosyl ceramide [cytoplasm] <-> Galactosyl glucosyl ceramide [Golgi] | several | - | - | -
Galgluside hs intracellular transport | Galactosyl glucosyl ceramide [cytoplasm] <-> Galactosyl glucosyl ceramide [lysosome] | several | - | - | -
Galactocerebroside intracellular transport | Galactocerebroside (homo sapiens) [cytoplasm] <-> Galactocerebroside (homo sapiens) [lysosome] | several | - | - | -
Galactose transport (uniport) | D-Galactose [extracellular] <-> D-Galactose [cytoplasm] | several | - | - | -
D-galactose transport  via proton symport | D-Galactose [extracellular] + 2 H+ [extracellular] <-> D-Galactose [cytoplasm] + 2 H+ [cytoplasm] | several | - | - | -
Galactose transport via sodium symport | D-Galactose [extracellular] + Sodium [extracellular] <-> D-Galactose [cytoplasm] + Sodium [cytoplasm] | several | - | - | -
Galactose transport via sodium symport | D-Galactose [extracellular] + 2 Sodium [extracellular] <-> D-Galactose [cytoplasm] + 2 Sodium [cytoplasm] | several | - | - | -
Galactose efflux from lysosome | D-Galactose [lysosome] -> D-Galactose [cytoplasm] | several | - | - | -
Glucosamine transport (uniport) | D-Glucosamine [extracellular] <-> D-Glucosamine [cytoplasm] | several | - | - | -
Globoside transport | Globoside (homo sapiens) [cytoplasm] <-> Globoside (homo sapiens) [extracellular] | several | - | - | -
Globoside intracellular transport | Globoside (homo sapiens) [cytoplasm] <-> Globoside (homo sapiens) [lysosome] | several | - | - | -
Gd1b2 hs transport | GD1beta (homo sapiens) [cytoplasm] <-> GD1beta (homo sapiens) [extracellular] | several | - | - | -
Gd1b2 hs intracellular transport | GD1beta (homo sapiens) [cytoplasm] <-> GD1beta (homo sapiens) [Golgi] | several | - | - | -
Gd1c hs  transport | GD1c (homo sapiens) [cytoplasm] <-> GD1c (homo sapiens) [extracellular] | several | - | - | -
Gd1c hs  intracellular transport | GD1c (homo sapiens) [cytoplasm] <-> GD1c (homo sapiens) [Golgi] | several | - | - | -
Bile acid intracellular transport | Glycochenodeoxycholate [extracellular] <-> Glycochenodeoxycholate [cytoplasm] | several | - | - | -
GDP intracellular transport | GDP C10H12N5O11P2 [cytoplasm] <-> GDP C10H12N5O11P2 [Golgi] | several | - | - | -
D-glucurono-6,3-lactone transport, endoplasmic reticulum | D-glucurono-6,3-lactone [cytoplasm] <-> D-glucurono-6,3-lactone [endoplasmic_reticulum] | several | - | - | -
Glucuronate endoplasmic reticular transport | D-Glucuronate [cytoplasm] -> D-Glucuronate [endoplasmic_reticulum] | several | - | - | -
Glucuronate transport into lysososme | D-Glucuronate [cytoplasm] + H+ [cytoplasm] <-> D-Glucuronate [lysosome] + H+ [lysosome] | several | - | - | -
Glucose efflux from lysosome | glc-D [lysosome] -> glc-D [cytoplasm] | several | - | - | -
GLCt1r | glc-D [extracellular] <-> glc-D [cytoplasm] | several | - | - | -
D-glucose transport in via proton symport | glc-D [extracellular] + 2 H+ [extracellular] <-> glc-D [cytoplasm] + 2 H+ [cytoplasm] | several | - | - | -
GLCt2r | glc-D [extracellular] + H+ [extracellular] <-> glc-D [cytoplasm] + H+ [cytoplasm] | several | - | - | -
Glucose transport via sodium symport | glc-D [extracellular] + Sodium [extracellular] <-> glc-D [cytoplasm] + Sodium [cytoplasm] | several | - | - | -
Glucose transport via sodium symport | glc-D [extracellular] + 2 Sodium [extracellular] <-> glc-D [cytoplasm] + 2 Sodium [cytoplasm] | several | - | - | -
Glucose transport, endoplasmic reticulum | glc-D [cytoplasm] <-> glc-D [endoplasmic_reticulum] | several | - | - | -
Glucose transport via membrane vesicle | glc-D [endoplasmic_reticulum] -> glc-D [extracellular] | several | - | - | -
Glucose transport, Golgi apparatus | glc-D [cytoplasm] <-> glc-D [Golgi] | several | - | - | -
Glutamate transport, lysosomal | glu-L [lysosome] -> glu-L [cytoplasm] | several | - | - | -
Glyoxylate transport, mitochondrial | Glyoxylate [cytoplasm] <-> Glyoxylate [mitochondrion] | several | - | - | -
Glyoxylate transport  peroxisomal | Glyoxylate [cytoplasm] <-> Glyoxylate [peroxisome] | several | - | - | -
GLYBt4(2)r | Glycine betaine [extracellular] + 2 Sodium [extracellular] <-> Glycine betaine [cytoplasm] + 2 Sodium [cytoplasm] | several | - | - | -
Glycine betaine transport via diffusion (mitochondria to cytosol) | Glycine betaine [mitochondrion] <-> Glycine betaine [cytoplasm] | several | - | - | -
GLYC-St | (S)-Glycerate [cytoplasm] -> (S)-Glycerate [extracellular] | several | - | - | -
Glycerol 3 phosphate shuttle | Glycerol 3-phosphate [cytoplasm] -> Glycerol 3-phosphate [mitochondrion] | several | - | - | -
Glycolate transport, glyoxysome | Glycolate C2H3O3 [cytoplasm] -> Glycolate C2H3O3 [peroxisome] | several | - | - | -
Glycerol transport via channel | Glycerol [cytoplasm] <-> Glycerol [extracellular] | several | - | - | -
Glycerol transport | Glycerol [cytoplasm] <-> Glycerol [mitochondrion] | several | - | - | -
Gp1calpha hs transport | GP1c alpha (homo sapiens) [cytoplasm] <-> GP1c alpha (homo sapiens) [extracellular] | several | - | - | -
Gp1calpha hs intracellular transport | GP1c alpha (homo sapiens) [cytoplasm] <-> GP1c alpha (homo sapiens) [Golgi] | several | - | - | -
Gp1c hs transport | GP1c (homo sapiens) [cytoplasm] <-> GP1c (homo sapiens) [extracellular] | several | - | - | -
Gp1c hs intracellular transport | GP1c (homo sapiens) [cytoplasm] <-> GP1c (homo sapiens) [Golgi] | several | - | - | -

Subsystem: Transport reactions